Text mining of the figure suggests these Homo sapiens genes: SHC2, PIK3CB, RPS2, EEF2, EIF3F, ATM, RAF1, SHC1, EIF2AK1, SHC4, SHC3, RPL27A, RPL35, RPL18, RPL27, ELF3, ELF4, RPL4, PIK3CA, GRB2, GSN, RPL15, AKT1, AKT2, PLEKHF1, PIK3R5, PIK3R4, SOS1, PIK3CD, PIK3CG, ELF5, NRAS, SOS2, EIF1, AKT3, EIF2AK4, MAPK1, PIK3R6, PPP1R15A, HRAS, KRAS, MAPK3, RALA, PIK3R3, RALB

Caption: Expression of eIF2α signaling pathway genes. (a) There is a marked downregulation of the eIF2α signaling pathway in symptomatic females. (b) Similar differences are not seen in males, who actually show upregulated expression of some proximal signaling molecules. (c) The eIF2 pathway is also globally downregulated in all symptomatic patients compared to asymptomatic patients.
Paper: Peripheral Blood Cell Gene Expression Diagnostic for Identifying Symptomatic Transthyretin Amyloidosis Patients: Male and Female Specific Signatures. Sunil M. Kurian, et al. Theranostics. 2016;6(11):1792-1809. PMC4997237
Pathway figure: Peripheral Blood Cell Gene Expression Diagnostic for Identifying Symptomatic Transthyretin Amyloidosis Patients: Male and Female Specific Signatures
